iHN637: Transport
Organism: Clostridium ljungdahlii DSM 13528
75 reactions and 93 genes.

- Acetate [extracellular space] + H+ [extracellular space] <=> Acetate [cytosol] + H+ [cytosol]. Acetate reversible transport via proton symport, no gene assigned. MetaNetX MNXR95429.
- L-Asparagine [extracellular space] + H+ [extracellular space] <=> L-Asparagine [cytosol] + H+ [cytosol]. L asparagine reversible transport via proton symport, no gene assigned. MetaNetX MNXR96066.
- L-Aspartate [extracellular space] + H+ [extracellular space] => L-Aspartate [cytosol] + H+ [cytosol]. L aspartate reversible transport via proton symport, no gene assigned. MetaNetX MNXR96106.
- R R 2 3 Butanediol [cytosol] <=> R R 2 3 Butanediol [extracellular space]. R R  butanediol transport, no gene assigned. MetaNetX MNXR96329.
- ATP [cytosol] + L-Cysteine [extracellular space] + H2O [cytosol] => ADP [cytosol] + L-Cysteine [cytosol] + H+ [cytosol] + Phosphate [cytosol]. L-cysteine transport via ABC system (EC 3.6.3.21), no gene assigned. Rhea 32798, 32796; MetaNetX MNXR97025.
- ATP [cytosol] + Copper [extracellular space] + H2O [cytosol] => ADP [cytosol] + Copper [cytosol] + H+ [cytosol] + Phosphate [cytosol]. Copper transport via ABC system (EC 3.6.3.4), no gene assigned. Rhea 10377, 10378; MetaNetX MNXR96952.
- ATP [cytosol] + Calcium [extracellular space] + H2O [cytosol] => ADP [cytosol] + Calcium [cytosol] + H+ [cytosol] + Phosphate [cytosol]. Calcium transport via ABC system (EC 3.6.3.8), no gene assigned. Rhea 18107, 18106; MetaNetX MNXR96434.
- L-Citrulline [extracellular space] + H+ [extracellular space] <=> L-Citrulline [cytosol] + H+ [cytosol]. Citrulline reversible transport via proton symport, no gene assigned. MetaNetX MNXR96737.
- 2 Chloride [extracellular space] + H+ [cytosol] <=> 2 Chloride [cytosol] + H+ [extracellular space]. Chloride transport via proton antiport (2:1) (periplasm), no gene assigned. Rhea 29569, 29567; MetaNetX MNXR96796.
- CO2 [extracellular space] <=> CO2 [cytosol]. CO2 transporter via diffusion, no gene assigned. MetaNetX MNXR96810.
- ATP [cytosol] + Co2+ [extracellular space] + H2O [cytosol] => ADP [cytosol] + Co2+ [cytosol] + H+ [cytosol] + Phosphate [cytosol]. Cobalt transport via ABC system, no gene assigned. Rhea 32779, 32780; MetaNetX MNXR96862.
- H+ [extracellular space] + L-Methionine [extracellular space] <=> H+ [cytosol] + L-Methionine [cytosol]. L methionine reversible transport via proton symport, no gene assigned. MetaNetX MNXR101490.
- L-Arabinose [extracellular space] + ATP [cytosol] + H2O [cytosol] => ADP [cytosol] + L-Arabinose [cytosol] + H+ [cytosol] + Phosphate [cytosol]. L-arabinose transport via ABC system (EC 3.6.3.17), encoded by CLJU_RS00965. MetaNetX MNXR95935.
- L-Arabinose [extracellular space] + H+ [extracellular space] <=> L-Arabinose [cytosol] + H+ [cytosol]. L-arabinose transport via proton symport, encoded by CLJU_RS00610. MetaNetX MNXR95936.
- Biotin [extracellular space] + H+ [extracellular space] => Biotin [cytosol] + H+ [cytosol]. Biotin uptake, encoded by CLJU_RS12040. MetaNetX MNXR96334.
- L-Arginine [extracellular space] + H+ [extracellular space] <=> L-Arginine [cytosol] + H+ [cytosol]. L arganine reversible transport via proton symport, encoded by (CLJU_RS02325 and CLJU_RS02330) or CLJU_RS10530 or CLJU_RS13850. MetaNetX MNXR95953.
- H+ [extracellular space] + D-Lactate [extracellular space] <=> H+ [cytosol] + D-Lactate [cytosol]. D lactate transport via proton symport, encoded by CLJU_RS10610. MetaNetX MNXR97838.
- Folate [extracellular space] + H+ [extracellular space] <=> Folate [cytosol] + H+ [cytosol]. Folate transport via proton simport, no gene assigned. MetaNetX MNXR99612.
- H+ [extracellular space] + D-Serine [extracellular space] => H+ [cytosol] + D-Serine [cytosol]. D-serine transport via proton symport, encoded by CLJU_RS04100 or CLJU_RS08795. MetaNetX MNXR97798.
- D-Alanine [extracellular space] + H+ [extracellular space] => D-Alanine [cytosol] + H+ [cytosol]. D-alanine transport via proton symport, encoded by CLJU_RS04100 or CLJU_RS08795. Rhea 28903, 28904; MetaNetX MNXR97135.
- Cytosine [extracellular space] + H+ [extracellular space] => Cytosine [cytosol] + H+ [cytosol]. Cytosine transport in via proton symport, encoded by CLJU_RS13800 or CLJU_RS09415. Rhea 29937, 29935; MetaNetX MNXR96929.
- D-Glucose [extracellular space] + H+ [extracellular space] => D-Glucose [cytosol] + H+ [cytosol]. D-glucose transport in via proton symport, no gene assigned. MetaNetX MNXR100238.
- ATP [cytosol] + L-Glutamine [extracellular space] + H2O [cytosol] => ADP [cytosol] + L-Glutamine [cytosol] + H+ [cytosol] + Phosphate [cytosol]. L-glutamine transport via ABC system (EC 3.6.3.21), no gene assigned. Rhea 29895, 29897; MetaNetX MNXR100258.
- ATP [cytosol] + L-Glutamate [extracellular space] + H2O [cytosol] => ADP [cytosol] + L-Glutamate [cytosol] + H+ [cytosol] + Phosphate [cytosol]. L-glutamate transport via ABC system (EC 3.6.3.21), no gene assigned. Rhea 29038, 29035; MetaNetX MNXR100299.
- H2O [extracellular space] <=> H2O [cytosol]. H2O transport via diffusion, no gene assigned. Rhea 29668, 29669; MetaNetX MNXR98641.
- Hydrogen [cytosol] <=> Hydrogen [extracellular space]. Hydrogen transport, no gene assigned. MetaNetX MNXR100495.
- Formate [extracellular space] + H+ [extracellular space] => Formate [cytosol] + H+ [cytosol]. Formate transport in via proton symport, encoded by CLJU_RS18460. MetaNetX MNXR99621.
- H+ [extracellular space] + L-Histidine [extracellular space] <=> H+ [cytosol] + L-Histidine [cytosol]. L histidine reversible transport via proton symport, no gene assigned. Rhea 37049, 37050; MetaNetX MNXR100645.
- ATP [cytosol] + Fe2+ [extracellular space] + H2O [cytosol] => ADP [cytosol] + Fe2+ [cytosol] + H+ [cytosol] + Phosphate [cytosol]. Iron (II) transport via ABC system, encoded by (CLJU_RS10630 and CLJU_RS10635) or (CLJU_RS06855 and CLJU_RS06865). MetaNetX MNXR99504.
- D-Fructose [extracellular space] + Phosphoenolpyruvate [cytosol] => D-Fructose 1-phosphate [cytosol] + Pyruvate [cytosol]. D-fructose transport via PEP:Pyr PTS, encoded by CLJU_RS10110 or (CLJU_RS12835 and CLJU_RS12840). MetaNetX MNXR99661.
- H+ [extracellular space] + Pyruvate [extracellular space] <=> H+ [cytosol] + Pyruvate [cytosol]. Pyruvate transport in via proton symport, no gene assigned. MetaNetX MNXR103385.
- D-Glucuronate [extracellular space] + H+ [extracellular space] <=> D-Glucuronate [cytosol] + H+ [cytosol]. D-glucuronate transport via proton symport, reversible, encoded by CLJU_RS01890. Rhea 28956, 28958; MetaNetX MNXR100234.
- D-Gluconate [extracellular space] + H+ [extracellular space] <=> D-Gluconate [cytosol] + H+ [cytosol]. D-gluconate transport via proton symport, reversible, encoded by CLJU_RS05690 or CLJU_RS13905 or CLJU_RS00300. Rhea 28834, 28831; MetaNetX MNXR100209.
- D-Galactonate [extracellular space] + H+ [extracellular space] <=> D-Galactonate [cytosol] + H+ [cytosol]. D-galactonate transport via proton symport, reversible, encoded by CLJU_RS06685. Rhea 29836, 29838; MetaNetX MNXR99960.
- L-Glutamate [extracellular space] + H+ [extracellular space] => L-Glutamate [cytosol] + H+ [cytosol]. L glutamate transport via proton symport  reversible, encoded by CLJU_RS10210. MetaNetX MNXR100300.
- D-Galacturonate [extracellular space] + H+ [extracellular space] <=> D-Galacturonate [cytosol] + H+ [cytosol]. D-galacturonate transport via proton symport, reversible, encoded by CLJU_RS01890. MetaNetX MNXR100020.
- L-Glutamate [extracellular space] + Sodium [extracellular space] => L-Glutamate [cytosol] + Sodium [cytosol]. Na+/glutamate symport, encoded by CLJU_RS10210. Rhea 29034, 29033; MetaNetX MNXR100285.
- ATP [cytosol] + D-Galactose [extracellular space] + H2O [cytosol] => ADP [cytosol] + D-Galactose [cytosol] + H+ [cytosol] + Phosphate [cytosol]. D-galactose transport via ABC system (EC 3.6.3.17), encoded by CLJU_RS04410. MetaNetX MNXR100023.
- Glycine betaine [extracellular space] + H+ [extracellular space] <=> Glycine betaine [cytosol] + H+ [cytosol]. Glycine betaine transport via proton symport, reversible, encoded by CLJU_RS13485 or CLJU_RS13740. MetaNetX MNXR100315.
- Glycerol [cytosol] <=> Glycerol [extracellular space]. Glycerol transport via channel, encoded by CLJU_RS07630 or CLJU_RS05835. Rhea 29676, 29678; MetaNetX MNXR100343.
- H+ [extracellular space] + L-Isoleucine [extracellular space] <=> H+ [cytosol] + L-Isoleucine [cytosol]. L isoleucine reversible transport via proton symport, encoded by CLJU_RS08715. MetaNetX MNXR100822.
- H+ [extracellular space] + L-Leucine [extracellular space] <=> H+ [cytosol] + L-Leucine [cytosol]. L leucine reversible transport via proton symport, encoded by CLJU_RS08715. MetaNetX MNXR101055.
- ATP [cytosol] + H2O [cytosol] + Manganese [extracellular space] => ADP [cytosol] + H+ [cytosol] + Manganese [cytosol] + Phosphate [cytosol]. Manganese transport via ABC system (EC 3.6.3.35), no gene assigned. Rhea 17365, 17368; MetaNetX MNXR101680.
- ATP [cytosol] + H2O [cytosol] + Potassium [extracellular space] => ADP [cytosol] + H+ [cytosol] + Potassium [cytosol] + Phosphate [cytosol]. Potassium ABC transporter (EC 3.6.3.10, 3.6.3.12), encoded by CLJU_RS19480 and CLJU_RS19475 and CLJU_RS19470. Rhea 16777, 16778; MetaNetX MNXR100657.
- ATP [cytosol] + H2O [cytosol] + Maltohexaose [extracellular space] => ADP [cytosol] + H+ [cytosol] + Maltohexaose [cytosol] + Phosphate [cytosol]. Maltohexaose transport via ABC system, encoded by CLJU_RS08285. MetaNetX MNXR101353.
- H+ [extracellular space] + L-Lysine [extracellular space] <=> H+ [cytosol] + L-Lysine [cytosol]. L lysine reversible transport via proton symport, encoded by CLJU_RS10705 or CLJU_RS11985. Rhea 28913, 28914; MetaNetX MNXR101266.
- ATP [cytosol] + H2O [cytosol] + Maltotriose [extracellular space] => ADP [cytosol] + H+ [cytosol] + Maltotriose [cytosol] + Phosphate [cytosol]. Maltotriose transport via ABC system (EC 3.6.3), encoded by CLJU_RS08285. MetaNetX MNXR101358.
- ATP [cytosol] + H2O [cytosol] + Maltose [extracellular space] => ADP [cytosol] + H+ [cytosol] + Maltose [cytosol] + Phosphate [cytosol]. Maltose transport via ABC system (EC 3.6.3.19), encoded by CLJU_RS08285. Rhea 22134, 22135; MetaNetX MNXR101362.
- ATP [cytosol] + H2O [cytosol] + Nickel [extracellular space] => ADP [cytosol] + H+ [cytosol] + Nickel [cytosol] + Phosphate [cytosol]. Nickel transport via ABC system (EC 3.6.3.24), no gene assigned. Rhea 15557, 15558; MetaNetX MNXR101959.
- D-Mannose [extracellular space] + Phosphoenolpyruvate [cytosol] => D-Mannose 6-phosphate [cytosol] + Pyruvate [cytosol]. D-mannose transport via PEP:Pyr PTS, encoded by CLJU_RS01445. MetaNetX MNXR101401.
- Magnesium [cytosol] <=> Magnesium [extracellular space]. Magnesium transport in/out via permease (no H+), encoded by CLJU_RS04500 or CLJU_RS01455 or CLJU_RS07835 or CLJU_RS10745. Rhea 29827, 29828; MetaNetX MNXR101507.
- H+ [extracellular space] + Manganese [extracellular space] => H+ [cytosol] + Manganese [cytosol]. Manganese transport in via proton symport, encoded by CLJU_RS16930 or CLJU_RS17640 or CLJU_RS20885 or CLJU_RS07840. Rhea 29007, 29010; MetaNetX MNXR101681.
- 2 H+ [extracellular space] + Sodium [cytosol] => 2 H+ [cytosol] + Sodium [extracellular space]. Sodium proton antiporter (H:NA is 2), encoded by (CLJU_RS04420 and CLJU_RS04380) or (CLJU_RS04420 and CLJU_RS19870). Rhea 29252, 29251; MetaNetX MNXR101915.
- Pyridoxine [extracellular space] <=> Pyridoxine [cytosol]. Pyridoxine transport via diffusion, no gene assigned. Rhea 28472, 28470; MetaNetX MNXR103364.
- Ammonium [extracellular space] <=> Ammonium [cytosol]. Ammonia reversible transport, encoded by (CLJU_RS21510 and CLJU_RS21515) or CLJU_RS01975. Rhea 28749, 28748; MetaNetX MNXR101950.
- H+ [extracellular space] + L-Serine [extracellular space] <=> H+ [cytosol] + L-Serine [cytosol]. L serine reversible transport via proton symport, encoded by CLJU_RS08795 or CLJU_RS04100. Rhea 28888, 28887; MetaNetX MNXR104352.
- ATP [cytosol] + H2O [cytosol] + Sulfate [extracellular space] => ADP [cytosol] + H+ [cytosol] + Phosphate [cytosol] + Sulfate [cytosol]. Sulfate transport via ABC system (EC 3.6.3.25), encoded by CLJU_c38570. Rhea 10192, 10193; MetaNetX MNXR104655.
- ATP [cytosol] + H2O [cytosol] + Putrescine [extracellular space] => ADP [cytosol] + H+ [cytosol] + Phosphate [cytosol] + Putrescine [cytosol]. Putrescine transport via ABC system (EC 3.6.3.31), encoded by CLJU_RS10680 and potB [CLJU_RS10675] and CLJU_RS10670 and CLJU_RS10665. Rhea 29998, 29996; MetaNetX MNXR103338.
- H+ [extracellular space] + Thiamin [extracellular space] => H+ [cytosol] + Thiamin [cytosol]. Thiamine transport in via proton symport, no gene assigned. MetaNetX MNXR138863.
- H+ [extracellular space] + Riboflavin [extracellular space] => H+ [cytosol] + Riboflavin [cytosol]. Riboflavin transport in via proton symport, encoded by CLJU_RS01315. MetaNetX MNXR104030.
- ATP [cytosol] + H2O [cytosol] + D-Ribose [extracellular space] => ADP [cytosol] + H+ [cytosol] + Phosphate [cytosol] + D-Ribose [cytosol]. D-ribose transport via ABC system (EC 3.6.3.17), encoded by CLJU_RS00620 and CLJU_RS00615 and CLJU_RS00625. Rhea 29904, 29905; MetaNetX MNXR104034.
- H+ [extracellular space] + Sulfate [extracellular space] => H+ [cytosol] + Sulfate [cytosol]. Sulfate transport in via proton symport, encoded by CLJU_RS03010 or CLJU_RS10400. Rhea 28575, 28574; MetaNetX MNXR104466.
- ATP [cytosol] + H2O [cytosol] + D-Xylose [extracellular space] => ADP [cytosol] + H+ [cytosol] + Phosphate [cytosol] + D-Xylose [cytosol]. D-xylose transport via ABC system, encoded by CLJU_c32270. Rhea 29902, 29900; MetaNetX MNXR105268.
- H+ [extracellular space] + Phosphate [extracellular space] <=> H+ [cytosol] + Phosphate [cytosol]. Phosphate reversible transport via symport, encoded by CLJU_RS06110. Rhea 29939, 29941; MetaNetX MNXR102872.
- ATP [cytosol] + H2O [cytosol] + Taurine [extracellular space] => ADP [cytosol] + H+ [cytosol] + Phosphate [cytosol] + Taurine [cytosol]. Taurine transport via ABC system (EC 3.6.3.36), encoded by CLJU_RS13065 and CLJU_RS13070 and CLJU_RS13075. Rhea 14614, 14615; MetaNetX MNXR104732.
- H+ [extracellular space] + L-Tryptophan [extracellular space] <=> H+ [cytosol] + L-Tryptophan [cytosol]. L tryptophan reversible transport via proton symport, encoded by CLJU_RS14305. Rhea 28882, 28881; MetaNetX MNXR104950.
- H+ [extracellular space] + Uracil [extracellular space] => H+ [cytosol] + Uracil [cytosol]. Uracil transport in via proton symport, encoded by CLJU_RS05270 or CLJU_RS11595 or CLJU_RS07510. Rhea 29242, 29239; MetaNetX MNXR105148.
- H+ [extracellular space] + L-Valine [extracellular space] <=> H+ [cytosol] + L-Valine [cytosol]. L valine reversible transport via proton symport, encoded by CLJU_RS08715. MetaNetX MNXR105188.
- H+ [extracellular space] + Xanthine [extracellular space] => H+ [cytosol] + Xanthine [cytosol]. Xanthine transport in via proton symport, encoded by CLJU_RS11730 or CLJU_RS07415. Rhea 29663, 29665; MetaNetX MNXR105227.
- Glycine [extracellular space] + H+ [extracellular space] => Glycine [cytosol] + H+ [cytosol]. Glycine reversible transport via proton symport, encoded by CLJU_RS04100 or CLJU_RS08795. Rhea 28901, 28902; MetaNetX MNXR100368.
- H+ [extracellular space] + D-Xylose [extracellular space] => H+ [cytosol] + D-Xylose [cytosol]. D-xylose transport in via proton symport, encoded by CLJU_RS08975. Rhea 28959, 28960; MetaNetX MNXR105271.
- ATP [cytosol] + H2O [cytosol] + Zinc [extracellular space] => ADP [cytosol] + H+ [cytosol] + Phosphate [cytosol] + Zinc [cytosol]. Zinc transport via ABC system (EC 3.6.3.5), encoded by (CLJU_RS10895 and CLJU_RS15670 and CLJU_RS15665) or (CLJU_RS01960 and CLJU_RS15670 and CLJU_RS15665) or (CLJU_RS18795 and CLJU_RS15670 and CLJU_RS15665) or (CLJU_RS18655 and CLJU_RS15670 and CLJU_RS15665). Rhea 29796, 29798; MetaNetX MNXR105281.
- ATP [cytosol] + H2O [cytosol] + Spermidine [extracellular space] => ADP [cytosol] + H+ [cytosol] + Phosphate [cytosol] + Spermidine [cytosol]. Spermidine transport via ABC system (EC 3.6.3.31), encoded by CLJU_RS10680 and potB [CLJU_RS10675] and CLJU_RS10670 and CLJU_RS10665. Rhea 30000, 29999; MetaNetX MNXR104494.
- ATP [cytosol] + H2O [cytosol] + Molybdate [extracellular space] => ADP [cytosol] + H+ [cytosol] + Molybdate [cytosol] + Phosphate [cytosol]. Molybdate transport via ABC system (EC 3.6.3.29), encoded by (CLJU_RS10870 and CLJU_RS10880 and CLJU_RS10875) or (CLJU_RS18755 and CLJU_RS18760 and CLJU_RS18765) or (CLJU_RS08460 and CLJU_RS08465) or (CLJU_RS02395 and CLJU_RS12820) or (CLJU_RS02395 and CLJU_RS10870 and CLJU_RS10880 and CLJU_RS10875). Rhea 22020, 22023; MetaNetX MNXR101689.
- Sodium [extracellular space] + L-Proline [extracellular space] => Sodium [cytosol] + L-Proline [cytosol]. Na+/Proline-L symporter, encoded by CLJU_RS10075. Rhea 28968, 28969; MetaNetX MNXR103197.